Voltage and cosubstrate dependence of the Na-HCO3 cotransporter kinetics in renal proximal tubule cellse (CellML model, repository Biosimulant/models)

Publication: PMID 9675182

This CellML model..........................................
ABSTRACT: The voltage dependence of the kinetics of the sodium bicarbonate cotransporter was studied in proximal tubule cells. This electrogenic cotransporter transports one Na+, three HCO3-, and two negative charges. Cells were grown to confluence on a permeable support, mounted on a Ussing-type chamber, and permeabilized apically to small monovalent ions with amphotericin B. The steady-state, di-nitro-stilbene-di-sulfonate-sensitive current was shown to be sodium and bicarbonate dependent and therefore was taken as flux through the cotransporter. Voltage-current relations were measured as a function of Na+ and HCO3- concentrations between -160 and +160 mV under zero-trans and symmetrical conditions. The kinetics could be described by a Michaelis-Menten behavior with a Hill coefficient of 3 for HCO3- and 1 for Na+. The data were fitted to six-state ordered binding models without restrictions with respect to the rate-limiting step. All ordered models could quantitatively account for the observed current-voltage relationships and the transinhibition by high bicarbonate concentration. The models indicate that 1) the unloaded transporter carries a positive charge; 2) the binding of cytosolic bicarbonate to the transporter "senses" 12% of the electric field in the membrane, whereas its translocation across the membrane "senses" 88% of the field; 3) the binding of Na+ to the cotransporter is voltage independent.
The original paper reference is cited below:
Voltage and cosubstrate dependence of the Na-HCO3 cotransporter kinetics in renal proximal tubule cellse, E. Gross and U. Hopfer, 1998, Biophysical Journal, 75, 810-824. PubMed ID: 9675182

Component parameters
  values: f0_1 = 0.59 per mM per second, b0_1 = 40 per second, f0_2 = 0.00025 per mM3 per second, b0_2 = 3700 per second, f0_3 = 1500 per second, b0_3 = 2400 per second, f0_4 = 4600 per second, b0_4 = 0.00053 per mM3 per second, f0_5 = 0.2 per second, b0_5 = 0.035 per mM per second, f0_6 = 0.2 per second, delta_z = 1.5, alpha_p = 0, alpha_pp = 0, beta_p = 0.11, beta_pp = 0, C_T = 2 pmol per cm2, n = 1, m = 3, F = 96485.3 C per mol, R = 8.314 J per K per mol, T = 310 kelvin
  b0_6 = f0_1 * f0_2 * f0_3 * f0_4 * f0_5 * f0_6 / (b0_1 * b0_2 * b0_3 * b0_4 * b0_5)
  u = F * V / (R * T)
  delta_m = 1 - beta_p - beta_pp
  delta_n = 1 - alpha_p - alpha_pp
Component ion_concentrations
  values: V = -0.06 volt, Na_i = 20 mM, Na_o = 0 mM, HCO3_i = 18 mM, HCO3_o = 0.6 mM
Component rate_constants
  f_1 = f0_1 * Na_i^n * exp(n * alpha_p * u / 2)
  b_1 = b0_1 * exp((-n) * alpha_p * u / 2)
  f_2 = f0_2 * HCO3_i^m * exp((-m) * beta_p * u / 2)
  b_2 = b0_2 * exp(m * beta_p * u / 2)
  f_3 = f0_3 * exp((delta_z + n * delta_n - m * delta_m) * u / 2)
  b_3 = b0_3 * exp((-(delta_z + n * delta_n - m * delta_m)) * u / 2)
  f_4 = f0_4 * exp((-m) * beta_pp * u / 2)
  b_4 = b0_4 * HCO3_o^m * exp(m * beta_pp * u / 2)
  f_5 = f0_5 * exp(n * alpha_pp * u / 2)
  b_5 = b0_5 * Na_o^n * exp((-n) * alpha_pp * u / 2)
  f_6 = f0_6 * exp((-delta_z) * u / 2)
  b_6 = b0_6 * exp(delta_z * u / 2)
Component kinetic_equations
  values: C_1 = 0.86691 pmol per cm2, C_2 = 0.510255 pmol per cm2, C_3 = 0.004611 pmol per cm2, C_4 = 0.0041975 pmol per cm2, C_5 = 0.5678 pmol per cm2, C_6_temp = 0.046227 pmol per cm2
  d(C_1)/dtime = b_1 * C_2 + f_6 * C_6 - (f_1 + b_6) * C_1
  d(C_2)/dtime = f_1 * C_1 + b_2 * C_3 - (b_1 + f_2) * C_2
  d(C_3)/dtime = f_2 * C_2 + b_3 * C_4 - (b_2 + f_3) * C_3
  d(C_4)/dtime = f_3 * C_3 + b_4 * C_5 - (b_3 + f_4) * C_4
  d(C_5)/dtime = f_4 * C_4 + b_5 * C_6 - (b_4 + f_5) * C_5
  d(C_6_temp)/dtime = f_5 * C_5 + b_6 * C_1 - (b_5 + f_6) * C_6
  C_6 = C_T - (C_1 + C_2 + C_3 + C_4 + C_5)
Component king_altman_states
  C1_sum = f_2 * f_3 * f_4 * f_5 * f_6 + b_1 * f_3 * f_4 * f_5 * f_6 + b_1 * b_2 * f_4 * f_5 * f_6 + b_1 * b_2 * b_3 * f_5 * f_6 + b_1 * b_2 * b_3 * b_4 * f_6 + b_1 * b_2 * b_3 * b_4 * b_5
  C2_sum = f_1 * f_3 * f_4 * f_5 * f_6 + b_2 * f_1 * f_4 * f_5 * f_6 + b_2 * b_3 * f_1 * f_5 * f_6 + b_2 * b_3 * b_4 * f_1 * f_6 + b_2 * b_3 * b_4 * b_5 * f_1 + b_2 * b_3 * b_4 * b_5 * b_6
  C3_sum = f_1 * f_2 * f_4 * f_5 * f_6 + b_3 * f_1 * f_2 * f_5 * f_6 + b_3 * b_4 * f_1 * f_2 * f_6 + b_3 * b_4 * b_5 * f_1 * f_2 + b_3 * b_4 * b_5 * b_6 * f_2 + b_1 * b_3 * b_4 * b_5 * b_6
  C4_sum = f_1 * f_2 * f_3 * f_5 * f_6 + b_4 * f_1 * f_2 * f_3 * f_6 + b_4 * b_5 * f_1 * f_2 * f_3 + b_4 * b_5 * b_6 * f_2 * f_3 + b_1 * b_4 * b_5 * b_6 * f_3 + b_1 * b_2 * b_4 * b_5 * b_6
  C5_sum = f_1 * f_2 * f_3 * f_4 * f_6 + b_5 * f_1 * f_2 * f_3 * f_4 + b_5 * b_6 * f_2 * f_3 * f_4 + b_1 * b_5 * b_6 * f_3 * f_4 + b_1 * b_2 * b_5 * b_6 * f_4 + b_1 * b_2 * b_3 * b_5 * b_6
  C6_sum = f_1 * f_2 * f_3 * f_4 * f_5 + b_6 * f_2 * f_3 * f_4 * f_5 + b_1 * b_6 * f_3 * f_4 * f_5 + b_1 * b_2 * b_6 * f_4 * f_5 + b_1 * b_2 * b_3 * b_6 * f_5 + b_1 * b_2 * b_3 * b_4 * b_6
  C_sum = C1_sum + C2_sum + C3_sum + C4_sum + C5_sum + C6_sum
  C1 = C_T * C1_sum / C_sum
  C2 = C_T * C2_sum / C_sum
  C3 = C_T * C3_sum / C_sum
  C4 = C_T * C4_sum / C_sum
  C5 = C_T * C5_sum / C_sum
  C6 = C_T * C6_sum / C_sum
Component NBC_current
  I_NBC = (-F) * (delta_z * (b_6 * C_1 - f_6 * C_6) + (delta_z + n - m) * (f_3 * C_3 - b_3 * C_4))
  I_NBC_SS = (-F) * (delta_z * (b_6 * C1 - f_6 * C6) + (delta_z + n - m) * (f_3 * C3 - b_3 * C4))